EC 3.2.1.45: glucosylceramidase (BRENDA) (part 5 of 7)
Reaction: a D-glucosyl-N-acylsphingosine + H2O = D-glucose + a ceramide

Ghisaidoobe, A.T.; van den Berg, R.J.; Butt, S.S.; Strijland, A.; Donker-Koopman, W.E.; Scheij, S.; van den Nieuwendijk, A.M.; Koomen, G.J.; van Loevezijn, A.; Leemhuis, M.; Wennekes, T.; van der Stelt, M.; van der Marel, G.A.; van Boeckel, C.A.; Aerts, J.M.; Overkleeft, H.S. Identification and development of biphenyl substituted iminosugars as improved dual glucosylceramide synthase/neutral glucosylceramidase inhibitors (2014), J. Med. Chem., 57, 9096-9104.
Organisms: Homo sapiens
Inhibitors (-): (2R,3R,4R,5S)-2-(hydroxymethyl)-1-[5-[(5R)-octahydro-1H-2,5-methanoinden-6-ylmethoxy]pentyl]piperidine-3,4,5-triol; (2R,3R,4R,5S)-2-(hydroxymethyl)-1-[6-[(3R)-tricyclo[3.3.1.13,7]dec-1-ylmethoxy]hexyl]piperidine-3,4,5-triol; (2R,3R,4R,5S)-2-(hydroxymethyl)-1-[6-[(3R)-tricyclo[3.3.1.13,7]dec-1-yl]hexyl]piperidine-3,4,5-triol; (2R,3S,4R,5S)-1-butyl-2-(hydroxymethyl)piperidine-3,4,5-triol; (2R,3S,4R,5S)-1-[5-(biphenyl-4-ylmethoxy)pentyl]-2-(hydroxymethyl)piperidine-3,4,5-triol; (2R,3S,4R,5S)-2-(hydroxymethyl)-1-[5-[(3R)-tricyclo[3.3.1.13,7]dec-1-ylmethoxy]pentyl]piperidine-3,4,5-triol; (2S,3R,4R,5S)-1-butyl-2-(hydroxymethyl)piperidine-3,4,5-triol; (2S,3R,4R,5S)-1-[5-(8a,10c-dihydropyren-1-ylmethoxy)pentyl]-2-(hydroxymethyl)piperidine-3,4,5-triol; (2S,3R,4R,5S)-1-[5-(benzyloxy)pentyl]-2-(hydroxymethyl)piperidine-3,4,5-triol; (2S,3R,4R,5S)-1-[5-(biphenyl-2-ylmethoxy)pentyl]-2-(hydroxymethyl)piperidine-3,4,5-triol; (2S,3R,4R,5S)-1-[5-(biphenyl-3-ylmethoxy)pentyl]-2-(hydroxymethyl)piperidine-3,4,5-triol; (2S,3R,4R,5S)-1-[5-(biphenyl-4-ylmethoxy)-2,2-difluoropentyl]-2-(hydroxymethyl)piperidine-3,4,5-triol; (2S,3R,4R,5S)-1-[5-(biphenyl-4-ylmethoxy)-4,4-difluoropentyl]-2-(hydroxymethyl)piperidine-3,4,5-triol; (2S,3R,4R,5S)-1-[5-(biphenyl-4-ylmethoxy)pentyl]-2-(hydroxymethyl)piperidine-3,4,5-triol; (2S,3R,4R,5S)-1-[5-(cyclohexylmethoxy)pentyl]-2-(hydroxymethyl)piperidine-3,4,5-triol; (2S,3R,4R,5S)-1-[5-(hexyloxy)pentyl]-2-(hydroxymethyl)piperidine-3,4,5-triol; (2S,3R,4R,5S)-1-[5-[(1R)-1-(biphenyl-4-yl)ethoxy]pentyl]-2-(hydroxymethyl)piperidine-3,4,5-triol; (2S,3R,4R,5S)-1-[5-[(1S)-1-(biphenyl-4-yl)ethoxy]pentyl]-2-(hydroxymethyl)piperidine-3,4,5-triol; (2S,3R,4R,5S)-1-[5-[(2-fluorobiphenyl-4-yl)methoxy]pentyl]-2-(hydroxymethyl)piperidine-3,4,5-triol; (2S,3R,4R,5S)-1-[5-[(3-fluorobiphenyl-4-yl)methoxy]pentyl]-2-(hydroxymethyl)piperidine-3,4,5-triol; (2S,3R,4R,5S)-1-[5-[(3beta,17alpha,20S)-cholest-5-en-3-yloxy]pentyl]-2-(hydroxymethyl)piperidine-3,4,5-triol; (2S,3R,4R,5S)-2-(hydroxymethyl)-1-(5-[[(2E,6E)-3,7,11-trimethyldodeca-2,6,10-trien-1-yl]oxy]pentyl)piperidine-3,4,5-triol; (2S,3R,4R,5S)-2-(hydroxymethyl)-1-(5-[[2-(trifluoromethyl)biphenyl-4-yl]methoxy]pentyl)piperidine-3,4,5-triol; (2S,3R,4R,5S)-2-(hydroxymethyl)-1-(5-[[3-(trifluoromethyl)biphenyl-4-yl]methoxy]pentyl)piperidine-3,4,5-triol; (2S,3R,4R,5S)-2-(hydroxymethyl)-1-[(5Z)-6-[(3R)-tricyclo[3.3.1.13,7]dec-1-yl]hex-5-en-1-yl]piperidine-3,4,5-triol; (2S,3R,4R,5S)-2-(hydroxymethyl)-1-[5-(naphthalen-2-ylmethoxy)pentyl]piperidine-3,4,5-triol; (2S,3R,4R,5S)-2-(hydroxymethyl)-1-[5-(phenanthren-9-ylmethoxy)pentyl]piperidine-3,4,5-triol; (2S,3R,4R,5S)-2-(hydroxymethyl)-1-[5-[(1R,5S)-tricyclo[3.3.1.13,7]dec-2-ylmethoxy]pentyl]piperidine-3,4,5-triol; (2S,3R,4R,5S)-2-(hydroxymethyl)-1-[6-[(3R)-tricyclo[3.3.1.13,7]dec-1-ylmethoxy]hexyl]piperidine-3,4,5-triol; (2S,3R,4R,5S)-2-(hydroxymethyl)-1-[6-[(3S)-tricyclo[3.3.1.13,7]dec-1-yl]hexyl]piperidine-3,4,5-triol; 4'-[([5-[(2R,3R,4R,5S)-3,4,5-trihydroxy-2-(hydroxymethyl)piperidin-1-yl]pentyl]oxy)methyl]biphenyl-2-carbonitrile; 4'-[([5-[(2R,3R,4R,5S)-3,4,5-trihydroxy-2-(hydroxymethyl)piperidin-1-yl]pentyl]oxy)methyl]biphenyl-3-carbonitrile; 4'-[([5-[(2R,3R,4R,5S)-3,4,5-trihydroxy-2-(hydroxymethyl)piperidin-1-yl]pentyl]oxy)methyl]biphenyl-4-carbonitrile; miglitol; miglustat; N-[(3R)-tricyclo[3.3.1.13,7]dec-1-yl]-6-[(2R,3R,4R,5S)-3,4,5-trihydroxy-2-(hydroxymethyl)piperidin-1-yl]hexanamide; N-[(3R)-tricyclo[3.3.1.13,7]dec-1-yl]-6-[(2S,3R,4R,5S)-3,4,5-trihydroxy-2-(hydroxymethyl)piperidin-1-yl]hexanamide; N-[5-(adamantan-1-yl-methoxy)pentyl]-L-ido-1-deoxynojirimycin
IC50: 0.00000008 mM for (2R,3R,4R,5S)-1-[5-[(3-fluorobiphenyl-4-yl)methoxy]pentyl]-2-(hydroxymethyl)piperidine-3,4,5-triol (isoform GBA2, pH and temperature not specified in the publication); 0.00000008 mM for (2R,3R,4R,5S)-1-[5-[(2-fluorobiphenyl-4-yl)methoxy]pentyl]-2-(hydroxymethyl)piperidine-3,4,5-triol (isoform GBA2, pH and temperature not specified in the publication); 0.00000008 mM for (2R,3R,4R,5S)-2-(hydroxymethyl)-1-(5-[[2-(trifluoromethyl)biphenyl-4-yl]methoxy]pentyl)piperidine-3,4,5-triol (isoform GBA2, pH and temperature not specified in the publication); 0.0000001 mM for (2S,3R,4R,5S)-2-(hydroxymethyl)-1-(5-[[3-(trifluoromethyl)biphenyl-4-yl]methoxy]pentyl)piperidine-3,4,5-triol (isoform GBA2, pH and temperature not specified in the publication); 0.0000001 mM for (2S,3R,4R,5S)-2-(hydroxymethyl)-1-(5-[[2-(trifluoromethyl)biphenyl-4-yl]methoxy]pentyl)piperidine-3,4,5-triol (isoform GBA2, pH and temperature not specified in the publication); 0.00000012 mM for (2R,3R,4R,5S)-2-(hydroxymethyl)-1-(5-[[3-(trifluoromethyl)biphenyl-4-yl]methoxy]pentyl)piperidine-3,4,5-triol (isoform GBA2, pH and temperature not specified in the publication); 0.0000004 mM for (2S,3R,4R,5S)-1-[5-[(3-fluorobiphenyl-4-yl)methoxy]pentyl]-2-(hydroxymethyl)piperidine-3,4,5-triol (isoform GBA2, pH and temperature not specified in the publication); 0.0000005 mM for (2R,3R,4R,5S)-2-(hydroxymethyl)-1-[5-[(2'-methylbiphenyl-4-yl)methoxy]pentyl]piperidine-3,4,5-triol (isoform GBA2, pH and temperature not specified in the publication); 0.0000006 mM for (2S,3R,4R,5S)-1-[5-[(2-fluorobiphenyl-4-yl)methoxy]pentyl]-2-(hydroxymethyl)piperidine-3,4,5-triol (isoform GBA2, pH and temperature not specified in the publication); 0.000001 mM for N-[5-(adamantan-1-yl-methoxy)pentyl]-L-ido-1-deoxynojirimycin (isoform GBA2, pH and temperature not specified in the publication); 0.000001 mM for (2R,3R,4R,5S)-2-(hydroxymethyl)-1-[5-[(5R)-octahydro-1H-2,5-methanoinden-6-ylmethoxy]pentyl]piperidine-3,4,5-triol (isoform GBA2, pH and temperature not specified in the publication); 0.000001 mM for (2R,3R,4R,5S)-1-[5-(benzyloxy)pentyl]-2-(hydroxymethyl)piperidine-3,4,5-triol (isoform GBA2, pH and temperature not specified in the publication); 0.000001 mM for (2R,3R,4R,5S)-2-(hydroxymethyl)-1-[5-(naphthalen-2-ylmethoxy)pentyl]piperidine-3,4,5-triol (isoform GBA2, pH and temperature not specified in the publication); 0.000001 mM for (2S,3R,4R,5S)-2-(hydroxymethyl)-1-[5-(naphthalen-2-ylmethoxy)pentyl]piperidine-3,4,5-triol (isoform GBA2, pH and temperature not specified in the publication); 0.000001 mM for (2S,3R,4R,5S)-1-[5-(8a,10c-dihydropyren-1-ylmethoxy)pentyl]-2-(hydroxymethyl)piperidine-3,4,5-triol (isoform GBA2, pH and temperature not specified in the publication); 0.000001 mM for (2R,3R,4R,5S)-1-[5-[(4'-fluorobiphenyl-4-yl)methoxy]pentyl]-2-(hydroxymethyl)piperidine-3,4,5-triol (isoform GBA2, pH and temperature not specified in the publication); 0.000001 mM for (2R,3R,4R,5S)-1-[5-[(3'-fluorobiphenyl-4-yl)methoxy]pentyl]-2-(hydroxymethyl)piperidine-3,4,5-triol (isoform GBA2, pH and temperature not specified in the publication); 0.000001 mM for (2R,3R,4R,5S)-1-[5-(biphenyl-4-ylmethoxy)-4,4-difluoropentyl]-2-(hydroxymethyl)piperidine-3,4,5-triol (isoform GBA2, pH and temperature not specified in the publication); 0.000001 mM for (2S,3R,4R,5S)-1-[5-[(1R)-1-(biphenyl-4-yl)ethoxy]pentyl]-2-(hydroxymethyl)piperidine-3,4,5-triol (isoform GBA2, pH and temperature not specified in the publication); 0.000001 mM for (2R,3S,4R,5S)-2-(hydroxymethyl)-1-[5-[(3R)-tricyclo[3.3.1.13,7]dec-1-ylmethoxy]pentyl]piperidine-3,4,5-triol (isoform GBA2, pH and temperature not specified in the publication); 0.000002 mM for N-[5-(adamantan-1-yl-methoxy)pentyl]-L-ido-1-deoxynojirimycin (isoform GBA2, pH and temperature not specified in the publication); 0.000002 mM for (2R,3R,4R,5S)-2-(hydroxymethyl)-1-[6-[(3R)-tricyclo[3.3.1.13,7]dec-1-ylmethoxy]hexyl]piperidine-3,4,5-triol (isoform GBA2, pH and temperature not specified in the publication)
IC50: 0.000002 mM for (2R,3R,4R,5S)-1-[5-(biphenyl-4-ylmethoxy)pentyl]-2-(hydroxymethyl)piperidine-3,4,5-triol (isoform GBA2, pH and temperature not specified in the publication); 0.000002 mM for (2S,3R,4R,5S)-2-(hydroxymethyl)-1-[5-[(1R,5S)-tricyclo[3.3.1.13,7]dec-2-ylmethoxy]pentyl]piperidine-3,4,5-triol (isoform GBA2, pH and temperature not specified in the publication); 0.000002 mM for (2R,3R,4R,5S)-2-(hydroxymethyl)-1-[5-[(3'-methylbiphenyl-4-yl)methoxy]pentyl]piperidine-3,4,5-triol (isoform GBA2, pH and temperature not specified in the publication); 0.000002 mM for 4'-[([5-[(2R,3R,4R,5S)-3,4,5-trihydroxy-2-(hydroxymethyl)piperidin-1-yl]pentyl]oxy)methyl]biphenyl-3-carbonitrile (isoform GBA2, pH and temperature not specified in the publication); 0.000002 mM for (2R,3R,4R,5S)-1-[5-[(2'-fluorobiphenyl-4-yl)methoxy]pentyl]-2-(hydroxymethyl)piperidine-3,4,5-triol (isoform GBA2, pH and temperature not specified in the publication); 0.000002 mM for (2R,3R,4R,5S)-1-[5-[(4'-chlorobiphenyl-4-yl)methoxy]pentyl]-2-(hydroxymethyl)piperidine-3,4,5-triol (isoform GBA2, pH and temperature not specified in the publication); 0.000002 mM for (2R,3R,4R,5S)-1-(5-[[4-(1,3-benzodioxol-5-yl)benzyl]oxy]pentyl)-2-(hydroxymethyl)piperidine-3,4,5-triol (isoform GBA2, pH and temperature not specified in the publication); 0.000002 mM for (2R,3R,4R,5S)-1-[5-(biphenyl-3-ylmethoxy)pentyl]-2-(hydroxymethyl)piperidine-3,4,5-triol (isoform GBA2, pH and temperature not specified in the publication); 0.000002 mM for (2S,3R,4R,5S)-1-[5-[(1S)-1-(biphenyl-4-yl)ethoxy]pentyl]-2-(hydroxymethyl)piperidine-3,4,5-triol (isoform GBA2, pH and temperature not specified in the publication); 0.000002 mM for (2S,3R,4R,5S)-1-[5-(biphenyl-3-ylmethoxy)pentyl]-2-(hydroxymethyl)piperidine-3,4,5-triol (isoform GBA2, pH and temperature not specified in the publication); 0.000002 mM for (2S,3R,4R,5S)-1-[5-(biphenyl-4-ylmethoxy)-2,2-difluoropentyl]-2-(hydroxymethyl)piperidine-3,4,5-triol (isoform GBA2, pH and temperature not specified in the publication); 0.000002 mM for (2S,3R,4R,5S)-1-[5-(biphenyl-4-ylmethoxy)-4,4-difluoropentyl]-2-(hydroxymethyl)piperidine-3,4,5-triol (isoform GBA2, pH and temperature not specified in the publication); 0.000002 mM for (2R,3S,4R,5S)-1-[5-(biphenyl-4-ylmethoxy)pentyl]-2-(hydroxymethyl)piperidine-3,4,5-triol (isoform GBA2, pH and temperature not specified in the publication); 0.0000025 mM for (2S,3R,4R,5S)-2-(hydroxymethyl)-1-[6-[(3R)-tricyclo[3.3.1.13,7]dec-1-ylmethoxy]hexyl]piperidine-3,4,5-triol (isoform GBA2, pH and temperature not specified in the publication); 0.000003 mM for (2R,3R,4R,5S)-2-(hydroxymethyl)-1-[5-(4,6,8a,10c-tetrahydropyren-1-ylmethoxy)pentyl]piperidine-3,4,5-triol (isoform GBA2, pH and temperature not specified in the publication); 0.000003 mM for (2S,3R,4R,5S)-1-[5-(benzyloxy)pentyl]-2-(hydroxymethyl)piperidine-3,4,5-triol (isoform GBA2, pH and temperature not specified in the publication); 0.000003 mM for (2S,3R,4R,5S)-1-[5-(biphenyl-4-ylmethoxy)pentyl]-2-(hydroxymethyl)piperidine-3,4,5-triol (isoform GBA2, pH and temperature not specified in the publication); 0.000003 mM for (2R,3R,4R,5S)-2-(hydroxymethyl)-1-[5-[(4'-methylbiphenyl-4-yl)methoxy]pentyl]piperidine-3,4,5-triol (isoform GBA2, pH and temperature not specified in the publication); 0.000003 mM for (2R,3R,4R,5S)-2-(hydroxymethyl)-1-[5-[(2'-methoxybiphenyl-4-yl)methoxy]pentyl]piperidine-3,4,5-triol (isoform GBA2, pH and temperature not specified in the publication); 0.000003 mM for 4'-[([5-[(2R,3R,4R,5S)-3,4,5-trihydroxy-2-(hydroxymethyl)piperidin-1-yl]pentyl]oxy)methyl]biphenyl-4-carbonitrile (isoform GBA2, pH and temperature not specified in the publication); 0.000003 mM for (2R,3R,4R,5S)-1-[5-(biphenyl-2-ylmethoxy)pentyl]-2-(hydroxymethyl)piperidine-3,4,5-triol (isoform GBA2, pH and temperature not specified in the publication); 0.000003 mM for (2R,3R,4R,5S)-2-(hydroxymethyl)-1-[5-[(5-phenylpyridin-2-yl)methoxy]pentyl]piperidine-3,4,5-triol (isoform GBA2, pH and temperature not specified in the publication)
IC50: 0.000003 mM for (2R,3R,4R,5S)-1-[5-[(1S)-1-(biphenyl-4-yl)ethoxy]pentyl]-2-(hydroxymethyl)piperidine-3,4,5-triol (isoform GBA2, pH and temperature not specified in the publication); 0.000003 mM for (2R,3R,4R,5S)-1-[5-[(1R)-1-(biphenyl-4-yl)ethoxy]pentyl]-2-(hydroxymethyl)piperidine-3,4,5-triol (isoform GBA2, pH and temperature not specified in the publication); 0.000003 mM for (2S,3R,4R,5S)-1-[5-(biphenyl-2-ylmethoxy)pentyl]-2-(hydroxymethyl)piperidine-3,4,5-triol (isoform GBA2, pH and temperature not specified in the publication); 0.000004 mM for (2R,3R,4R,5S)-1-[5-(cyclohexylmethoxy)pentyl]-2-(hydroxymethyl)piperidine-3,4,5-triol (isoform GBA2, pH and temperature not specified in the publication); 0.000004 mM for (2R,3R,4R,5S)-1-(5-[[4-(2-fluoropyridin-4-yl)benzyl]oxy]pentyl)-2-(hydroxymethyl)piperidine-3,4,5-triol (isoform GBA2, pH and temperature not specified in the publication); 0.000005 mM for (2S,3R,4R,5S)-1-[5-[(3beta,17alpha,20S)-cholest-5-en-3-yloxy]pentyl]-2-(hydroxymethyl)piperidine-3,4,5-triol (isoform GBA2, pH and temperature not specified in the publication); 0.000005 mM for (2R,3R,4R,5S)-1-[5-[(3beta,17alpha,20S)-cholestan-3-yloxy]pentyl]-2-(hydroxymethyl)piperidine-3,4,5-triol (isoform GBA2, pH and temperature not specified in the publication); 0.000005 mM for 4'-[([5-[(2R,3R,4R,5S)-3,4,5-trihydroxy-2-(hydroxymethyl)piperidin-1-yl]pentyl]oxy)methyl]biphenyl-2-carbonitrile (isoform GBA2, pH and temperature not specified in the publication); 0.000005 mM for (2R,3R,4R,5S)-1-(5-[[4-(6-fluoropyridin-3-yl)benzyl]oxy]pentyl)-2-(hydroxymethyl)piperidine-3,4,5-triol (isoform GBA2, pH and temperature not specified in the publication); 0.000006 mM for (2S,3R,4R,5S)-1-[5-(cyclohexylmethoxy)pentyl]-2-(hydroxymethyl)piperidine-3,4,5-triol (isoform GBA2, pH and temperature not specified in the publication); 0.000008 mM for (2S,3R,4R,5S)-2-(hydroxymethyl)-1-[(5Z)-6-[(3R)-tricyclo[3.3.1.13,7]dec-1-yl]hex-5-en-1-yl]piperidine-3,4,5-triol (isoform GBA2, pH and temperature not specified in the publication); 0.000009 mM for N-[(3R)-tricyclo[3.3.1.13,7]dec-1-yl]-6-[(2R,3R,4R,5S)-3,4,5-trihydroxy-2-(hydroxymethyl)piperidin-1-yl]hexanamide (isoform GBA2, pH and temperature not specified in the publication); 0.00001 mM for (2R,3R,4R,5S)-2-(hydroxymethyl)-1-[6-[(3R)-tricyclo[3.3.1.13,7]dec-1-yl]hexyl]piperidine-3,4,5-triol (isoform GBA2, pH and temperature not specified in the publication); 0.00001 mM for (2R,3R,4R,5S)-2-(hydroxymethyl)-1-[5-[(4'-methoxybiphenyl-4-yl)methoxy]pentyl]piperidine-3,4,5-triol (isoform GBA2, pH and temperature not specified in the publication); 0.00001 mM for (2R,3R,4R,5S)-2-(hydroxymethyl)-1-(5-[[4'-(trifluoromethyl)biphenyl-4-yl]methoxy]pentyl)piperidine-3,4,5-triol (isoform GBA2, pH and temperature not specified in the publication); 0.00001 mM for (2R,3R,4R,5S)-2-(hydroxymethyl)-1-(5-[[4-(pyridin-4-yl)benzyl]oxy]pentyl)piperidine-3,4,5-triol (isoform GBA2, pH and temperature not specified in the publication); 0.00001 mM for (2R,3R,4R,5S)-2-(hydroxymethyl)-1-(5-[[4-(pyridin-3-yl)benzyl]oxy]pentyl)piperidine-3,4,5-triol (isoform GBA2, pH and temperature not specified in the publication); 0.00001 mM for (2R,3R,4R,5S)-1-[5-(biphenyl-4-ylmethoxy)-2,2-difluoropentyl]-2-(hydroxymethyl)piperidine-3,4,5-triol (isoform GBA2, pH and temperature not specified in the publication); 0.000015 mM for N-[(3R)-tricyclo[3.3.1.13,7]dec-1-yl]-6-[(2S,3R,4R,5S)-3,4,5-trihydroxy-2-(hydroxymethyl)piperidin-1-yl]hexanamide (isoform GBA2, pH and temperature not specified in the publication); 0.000015 mM for (2R,3R,4R,5S)-1-(5-[[3',5'-bis(trifluoromethyl)biphenyl-4-yl]methoxy]pentyl)-2-(hydroxymethyl)piperidine-3,4,5-triol (isoform GBA2, pH and temperature not specified in the publication); 0.000015 mM for (2R,3R,4R,5S)-1-(5-[[4-(3,4-dihydro-2H-1,5-benzodioxepin-7-yl)benzyl]oxy]pentyl)-2-(hydroxymethyl)piperidine-3,4,5-triol (isoform GBA2, pH and temperature not specified in the publication); 0.00002 mM for (2S,3R,4R,5S)-1-[5-[(3beta,17alpha,20S)-cholest-5-en-3-yloxy]pentyl]-2-(hydroxymethyl)piperidine-3,4,5-triol (isoform GBA2, pH and temperature not specified in the publication)
IC50: 0.00002 mM for (2S,3R,4R,5S)-2-(hydroxymethyl)-1-[6-[(3S)-tricyclo[3.3.1.13,7]dec-1-yl]hexyl]piperidine-3,4,5-triol (isoform GBA2, pH and temperature not specified in the publication); 0.00002 mM for (2R,3R,4R,5S)-2-(hydroxymethyl)-1-[5-[(3'-methoxybiphenyl-4-yl)methoxy]pentyl]piperidine-3,4,5-triol (isoform GBA2, pH and temperature not specified in the publication); 0.000025 mM for (2R,3R,4R,5S)-2-(hydroxymethyl)-1-(5-[[4-(pyrimidin-5-yl)benzyl]oxy]pentyl)piperidine-3,4,5-triol (isoform GBA2, pH and temperature not specified in the publication); 0.00003 mM for (2R,3R,4R,5S)-1-(5-[[4-(2,3-dihydro-1,4-benzodioxin-6-yl)benzyl]oxy]pentyl)-2-(hydroxymethyl)piperidine-3,4,5-triol (isoform GBA2, pH and temperature not specified in the publication); 0.00006 mM for (2R,3R,4R,5S)-2-(hydroxymethyl)-1-[6-[(3R)-tricyclo[3.3.1.13,7]dec-1-yl]hexyl]piperidine-3,4,5-triol (isoform GBA1, pH and temperature not specified in the publication); 0.00007 mM for (2R,3R,4R,5S)-2-(hydroxymethyl)-1-[5-[(2'-methylbiphenyl-4-yl)methoxy]pentyl]piperidine-3,4,5-triol (isoform GBA1, pH and temperature not specified in the publication); 0.0001 mM for N-[5-(adamantan-1-yl-methoxy)pentyl]-L-ido-1-deoxynojirimycin (isoform GBA1, pH and temperature not specified in the publication); 0.0001 mM for (2R,3R,4R,5S)-2-(hydroxymethyl)-1-[6-[(3R)-tricyclo[3.3.1.13,7]dec-1-ylmethoxy]hexyl]piperidine-3,4,5-triol (isoform GBA1, pH and temperature not specified in the publication); 0.0001 mM for (2R,3R,4R,5S)-2-(hydroxymethyl)-1-(5-[[2-(trifluoromethyl)biphenyl-4-yl]methoxy]pentyl)piperidine-3,4,5-triol (isoform GBA1, pH and temperature not specified in the publication); 0.0001 mM for (2R,3R,4R,5S)-2-(hydroxymethyl)-1-(5-[[(2E,6E)-3,7,11-trimethyldodeca-2,6,10-trien-1-yl]oxy]pentyl)piperidine-3,4,5-triol (isoform GBA2, pH and temperature not specified in the publication); 0.0001 mM for (2R,3R,4R,5S)-2-(hydroxymethyl)-1-[5-(phenanthren-9-ylmethoxy)pentyl]piperidine-3,4,5-triol (isoform GBA2, pH and temperature not specified in the publication); 0.0001 mM for (2S,3R,4R,5S)-2-(hydroxymethyl)-1-(5-[[(2E,6E)-3,7,11-trimethyldodeca-2,6,10-trien-1-yl]oxy]pentyl)piperidine-3,4,5-triol (isoform GBA2, pH and temperature not specified in the publication); 0.000125 mM for (2R,3R,4R,5S)-1-[5-(biphenyl-4-ylmethoxy)-2,2-difluoropentyl]-2-(hydroxymethyl)piperidine-3,4,5-triol (isoform GBA1, pH and temperature not specified in the publication); 0.0002 mM for (2R,3R,4R,5S)-1-[5-[(2-fluorobiphenyl-4-yl)methoxy]pentyl]-2-(hydroxymethyl)piperidine-3,4,5-triol (isoform GBA1, pH and temperature not specified in the publication); 0.0002 mM for (2R,3R,4R,5S)-2-(hydroxymethyl)-1-(5-[[3-(trifluoromethyl)biphenyl-4-yl]methoxy]pentyl)piperidine-3,4,5-triol (isoform GBA1, pH and temperature not specified in the publication); 0.0002 mM for (2R,3S,4R,5S)-2-(hydroxymethyl)-1-[5-[(3R)-tricyclo[3.3.1.13,7]dec-1-ylmethoxy]pentyl]piperidine-3,4,5-triol (isoform GBA1, pH and temperature not specified in the publication); 0.0002 mM for (2S,3R,4R,5S)-2-(hydroxymethyl)-1-[5-(phenanthren-9-ylmethoxy)pentyl]piperidine-3,4,5-triol (isoform GBA2, pH and temperature not specified in the publication); 0.00025 mM for (2R,3R,4R,5S)-2-(hydroxymethyl)-1-[5-[(4'-methylbiphenyl-4-yl)methoxy]pentyl]piperidine-3,4,5-triol (isoform GBA1, pH and temperature not specified in the publication); 0.00025 mM for (2R,3R,4R,5S)-2-(hydroxymethyl)-1-[5-[(3'-methylbiphenyl-4-yl)methoxy]pentyl]piperidine-3,4,5-triol (isoform GBA1, pH and temperature not specified in the publication); 0.00025 mM for (2R,3R,4R,5S)-1-[5-[(3'-fluorobiphenyl-4-yl)methoxy]pentyl]-2-(hydroxymethyl)piperidine-3,4,5-triol (isoform GBA1, pH and temperature not specified in the publication); 0.00025 mM for (2R,3R,4R,5S)-1-(5-[[4-(2,3-dihydro-1,4-benzodioxin-6-yl)benzyl]oxy]pentyl)-2-(hydroxymethyl)piperidine-3,4,5-triol (isoform GBA1, pH and temperature not specified in the publication); 0.00025 mM for (2R,3R,4R,5S)-1-[5-[(3-fluorobiphenyl-4-yl)methoxy]pentyl]-2-(hydroxymethyl)piperidine-3,4,5-triol (isoform GBA1, pH and temperature not specified in the publication)
IC50: 0.00025 mM for (2S,3R,4R,5S)-1-butyl-2-(hydroxymethyl)piperidine-3,4,5-triol (isoform GBA2, pH and temperature not specified in the publication); 0.0003 mM for (2R,3R,4R,5S)-1-[5-(benzyloxy)pentyl]-2-(hydroxymethyl)piperidine-3,4,5-triol (isoform GBA1, pH and temperature not specified in the publication); 0.0003 mM for (2R,3R,4R,5S)-1-[5-(biphenyl-3-ylmethoxy)pentyl]-2-(hydroxymethyl)piperidine-3,4,5-triol (isoform GBA1, pH and temperature not specified in the publication); 0.0003 mM for (2R,3R,4R,5S)-1-[5-(biphenyl-4-ylmethoxy)-4,4-difluoropentyl]-2-(hydroxymethyl)piperidine-3,4,5-triol (isoform GBA1, pH and temperature not specified in the publication); 0.0003 mM for (2R,3R,4R,5S)-1-[5-[(1R)-1-(biphenyl-4-yl)ethoxy]pentyl]-2-(hydroxymethyl)piperidine-3,4,5-triol (isoform GBA1, pH and temperature not specified in the publication); 0.0003 mM for (2R,3S,4R,5S)-1-butyl-2-(hydroxymethyl)piperidine-3,4,5-triol (isoform GBA2, pH and temperature not specified in the publication); 0.00035 mM for 4'-[([5-[(2R,3R,4R,5S)-3,4,5-trihydroxy-2-(hydroxymethyl)piperidin-1-yl]pentyl]oxy)methyl]biphenyl-4-carbonitrile (isoform GBA1, pH and temperature not specified in the publication); 0.0004 mM for (2R,3R,4R,5S)-2-(hydroxymethyl)-1-[5-[(5R)-octahydro-1H-2,5-methanoinden-6-ylmethoxy]pentyl]piperidine-3,4,5-triol (isoform GBA1, pH and temperature not specified in the publication); 0.0004 mM for (2R,3R,4R,5S)-1-[5-(biphenyl-4-ylmethoxy)pentyl]-2-(hydroxymethyl)piperidine-3,4,5-triol (isoform GBA1, pH and temperature not specified in the publication); 0.0004 mM for (2R,3R,4R,5S)-1-[5-[(4'-fluorobiphenyl-4-yl)methoxy]pentyl]-2-(hydroxymethyl)piperidine-3,4,5-triol (isoform GBA1, pH and temperature not specified in the publication); 0.0005 mM for N-[(3R)-tricyclo[3.3.1.13,7]dec-1-yl]-6-[(2R,3R,4R,5S)-3,4,5-trihydroxy-2-(hydroxymethyl)piperidin-1-yl]hexanamide (isoform GBA1, pH and temperature not specified in the publication); 0.0005 mM for (2S,3R,4R,5S)-1-[5-[(3beta,17alpha,20S)-cholest-5-en-3-yloxy]pentyl]-2-(hydroxymethyl)piperidine-3,4,5-triol (isoform GBA1, pH and temperature not specified in the publication); 0.0005 mM for (2R,3R,4R,5S)-1-[5-[(3beta,17alpha,20S)-cholestan-3-yloxy]pentyl]-2-(hydroxymethyl)piperidine-3,4,5-triol (isoform GBA1, pH and temperature not specified in the publication); 0.0005 mM for (2R,3R,4R,5S)-2-(hydroxymethyl)-1-[5-(4,6,8a,10c-tetrahydropyren-1-ylmethoxy)pentyl]piperidine-3,4,5-triol (isoform GBA1, pH and temperature not specified in the publication); 0.0005 mM for (2R,3R,4R,5S)-1-[5-[(4'-chlorobiphenyl-4-yl)methoxy]pentyl]-2-(hydroxymethyl)piperidine-3,4,5-triol (isoform GBA1, pH and temperature not specified in the publication); 0.0005 mM for (2R,3R,4R,5S)-1-(5-[[4-(1,3-benzodioxol-5-yl)benzyl]oxy]pentyl)-2-(hydroxymethyl)piperidine-3,4,5-triol (isoform GBA1, pH and temperature not specified in the publication); 0.0006 mM for (2R,3R,4R,5S)-2-(hydroxymethyl)-1-[5-[(2'-methoxybiphenyl-4-yl)methoxy]pentyl]piperidine-3,4,5-triol (isoform GBA1, pH and temperature not specified in the publication); 0.0006 mM for 4'-[([5-[(2R,3R,4R,5S)-3,4,5-trihydroxy-2-(hydroxymethyl)piperidin-1-yl]pentyl]oxy)methyl]biphenyl-2-carbonitrile (isoform GBA1, pH and temperature not specified in the publication); 0.0006 mM for (2R,3R,4R,5S)-1-[5-[(2'-fluorobiphenyl-4-yl)methoxy]pentyl]-2-(hydroxymethyl)piperidine-3,4,5-triol (isoform GBA1, pH and temperature not specified in the publication); 0.0007 mM for 4'-[([5-[(2R,3R,4R,5S)-3,4,5-trihydroxy-2-(hydroxymethyl)piperidin-1-yl]pentyl]oxy)methyl]biphenyl-3-carbonitrile (isoform GBA1, pH and temperature not specified in the publication); 0.0008 mM for (2R,3R,4R,5S)-2-(hydroxymethyl)-1-(5-[[4'-(trifluoromethyl)biphenyl-4-yl]methoxy]pentyl)piperidine-3,4,5-triol (isoform GBA1, pH and temperature not specified in the publication); 0.0008 mM for (2R,3R,4R,5S)-1-(5-[[3',5'-bis(trifluoromethyl)biphenyl-4-yl]methoxy]pentyl)-2-(hydroxymethyl)piperidine-3,4,5-triol (isoform GBA1, pH and temperature not specified in the publication)
IC50: 0.001 mM for (2R,3R,4R,5S)-2-(hydroxymethyl)-1-[5-(naphthalen-2-ylmethoxy)pentyl]piperidine-3,4,5-triol (isoform GBA1, pH and temperature not specified in the publication); 0.00125 mM for (2R,3R,4R,5S)-1-[5-(biphenyl-2-ylmethoxy)pentyl]-2-(hydroxymethyl)piperidine-3,4,5-triol (isoform GBA1, pH and temperature not specified in the publication); 0.0015 mM for (2R,3R,4R,5S)-1-[5-(cyclohexylmethoxy)pentyl]-2-(hydroxymethyl)piperidine-3,4,5-triol (isoform GBA1, pH and temperature not specified in the publication); 0.0015 mM for (2R,3R,4R,5S)-2-(hydroxymethyl)-1-[5-[(5-phenylpyridin-2-yl)methoxy]pentyl]piperidine-3,4,5-triol (isoform GBA1, pH and temperature not specified in the publication); 0.002 mM for N-[5-(adamantan-1-yl-methoxy)pentyl]-L-ido-1-deoxynojirimycin (isoform GBA1, pH and temperature not specified in the publication); 0.002 mM for (2R,3R,4R,5S)-2-(hydroxymethyl)-1-(5-[[4-(pyridin-4-yl)benzyl]oxy]pentyl)piperidine-3,4,5-triol (isoform GBA1, pH and temperature not specified in the publication); 0.002 mM for (2R,3R,4R,5S)-1-(5-[[4-(2-fluoropyridin-4-yl)benzyl]oxy]pentyl)-2-(hydroxymethyl)piperidine-3,4,5-triol (isoform GBA1, pH and temperature not specified in the publication); 0.0025 mM for (2R,3R,4R,5S)-2-(hydroxymethyl)-1-(5-[[(2E,6E)-3,7,11-trimethyldodeca-2,6,10-trien-1-yl]oxy]pentyl)piperidine-3,4,5-triol (isoform GBA1, pH and temperature not specified in the publication); 0.0025 mM for (2R,3R,4R,5S)-2-(hydroxymethyl)-1-[5-[(4'-methoxybiphenyl-4-yl)methoxy]pentyl]piperidine-3,4,5-triol (isoform GBA1, pH and temperature not specified in the publication); 0.0025 mM for (2R,3R,4R,5S)-2-(hydroxymethyl)-1-[5-[(3'-methoxybiphenyl-4-yl)methoxy]pentyl]piperidine-3,4,5-triol (isoform GBA1, pH and temperature not specified in the publication); 0.003 mM for (2R,3R,4R,5S)-1-(5-[[4-(3,4-dihydro-2H-1,5-benzodioxepin-7-yl)benzyl]oxy]pentyl)-2-(hydroxymethyl)piperidine-3,4,5-triol (isoform GBA1, pH and temperature not specified in the publication); 0.003 mM for (2R,3R,4R,5S)-2-(hydroxymethyl)-1-(5-[[4-(pyridin-3-yl)benzyl]oxy]pentyl)piperidine-3,4,5-triol (isoform GBA1, pH and temperature not specified in the publication); 0.003 mM for (2R,3R,4R,5S)-1-(5-[[4-(6-fluoropyridin-3-yl)benzyl]oxy]pentyl)-2-(hydroxymethyl)piperidine-3,4,5-triol (isoform GBA1, pH and temperature not specified in the publication); 0.005 mM for (2S,3R,4R,5S)-2-(hydroxymethyl)-1-[6-[(3R)-tricyclo[3.3.1.13,7]dec-1-ylmethoxy]hexyl]piperidine-3,4,5-triol (isoform GBA1, pH and temperature not specified in the publication); 0.005 mM for (2S,3R,4R,5S)-2-(hydroxymethyl)-1-(5-[[3-(trifluoromethyl)biphenyl-4-yl]methoxy]pentyl)piperidine-3,4,5-triol (isoform GBA1, pH and temperature not specified in the publication); 0.006 mM for (2S,3R,4R,5S)-2-(hydroxymethyl)-1-(5-[[2-(trifluoromethyl)biphenyl-4-yl]methoxy]pentyl)piperidine-3,4,5-triol (isoform GBA1, pH and temperature not specified in the publication); 0.006 mM for (2S,3R,4R,5S)-1-[5-[(2-fluorobiphenyl-4-yl)methoxy]pentyl]-2-(hydroxymethyl)piperidine-3,4,5-triol (isoform GBA1, pH and temperature not specified in the publication); 0.008 mM for (2S,3R,4R,5S)-1-[5-[(3-fluorobiphenyl-4-yl)methoxy]pentyl]-2-(hydroxymethyl)piperidine-3,4,5-triol (isoform GBA1, pH and temperature not specified in the publication); 0.01 mM for (2R,3R,4R,5S)-2-(hydroxymethyl)-1-[5-(phenanthren-9-ylmethoxy)pentyl]piperidine-3,4,5-triol (isoform GBA1, pH and temperature not specified in the publication); 0.01 mM for (2S,3R,4R,5S)-2-(hydroxymethyl)-1-[5-[(1R,5S)-tricyclo[3.3.1.13,7]dec-2-ylmethoxy]pentyl]piperidine-3,4,5-triol (isoform GBA1, pH and temperature not specified in the publication); 0.01 mM for (2S,3R,4R,5S)-1-[5-(benzyloxy)pentyl]-2-(hydroxymethyl)piperidine-3,4,5-triol (isoform GBA1, pH and temperature not specified in the publication); 0.01 mM for (2R,3R,4R,5S)-2-(hydroxymethyl)-1-(5-[[4-(pyrimidin-5-yl)benzyl]oxy]pentyl)piperidine-3,4,5-triol (isoform GBA1, pH and temperature not specified in the publication); 0.01 mM for (2S,3R,4R,5S)-1-[5-[(1S)-1-(biphenyl-4-yl)ethoxy]pentyl]-2-(hydroxymethyl)piperidine-3,4,5-triol (isoform GBA1, pH and temperature not specified in the publication)
IC50: 0.01 mM for (2S,3R,4R,5S)-1-[5-[(1R)-1-(biphenyl-4-yl)ethoxy]pentyl]-2-(hydroxymethyl)piperidine-3,4,5-triol (isoform GBA1, pH and temperature not specified in the publication); 0.012 mM for (2S,3R,4R,5S)-2-(hydroxymethyl)-1-[(5Z)-6-[(3R)-tricyclo[3.3.1.13,7]dec-1-yl]hex-5-en-1-yl]piperidine-3,4,5-triol (isoform GBA1, pH and temperature not specified in the publication); 0.0125 mM for (2S,3R,4R,5S)-1-[5-(biphenyl-4-ylmethoxy)-4,4-difluoropentyl]-2-(hydroxymethyl)piperidine-3,4,5-triol (isoform GBA1, pH and temperature not specified in the publication); 0.015 mM for (2S,3R,4R,5S)-1-[5-[(3beta,17alpha,20S)-cholest-5-en-3-yloxy]pentyl]-2-(hydroxymethyl)piperidine-3,4,5-triol (isoform GBA1, pH and temperature not specified in the publication); 0.015 mM for (2S,3R,4R,5S)-1-[5-(8a,10c-dihydropyren-1-ylmethoxy)pentyl]-2-(hydroxymethyl)piperidine-3,4,5-triol (isoform GBA1, pH and temperature not specified in the publication); 0.015 mM for (2S,3R,4R,5S)-1-[5-(biphenyl-2-ylmethoxy)pentyl]-2-(hydroxymethyl)piperidine-3,4,5-triol (isoform GBA1, pH and temperature not specified in the publication); 0.02 mM for (2S,3R,4R,5S)-1-[5-(biphenyl-4-ylmethoxy)pentyl]-2-(hydroxymethyl)piperidine-3,4,5-triol (isoform GBA1, pH and temperature not specified in the publication); 0.02 mM for (2S,3R,4R,5S)-1-[5-(biphenyl-3-ylmethoxy)pentyl]-2-(hydroxymethyl)piperidine-3,4,5-triol (isoform GBA1, pH and temperature not specified in the publication); 0.025 mM for (2S,3R,4R,5S)-2-(hydroxymethyl)-1-[6-[(3S)-tricyclo[3.3.1.13,7]dec-1-yl]hexyl]piperidine-3,4,5-triol (isoform GBA1, pH and temperature not specified in the publication); 0.04 mM for N-[(3R)-tricyclo[3.3.1.13,7]dec-1-yl]-6-[(2S,3R,4R,5S)-3,4,5-trihydroxy-2-(hydroxymethyl)piperidin-1-yl]hexanamide (isoform GBA1, pH and temperature not specified in the publication); 0.05 mM for (2S,3R,4R,5S)-2-(hydroxymethyl)-1-(5-[[(2E,6E)-3,7,11-trimethyldodeca-2,6,10-trien-1-yl]oxy]pentyl)piperidine-3,4,5-triol (isoform GBA1, pH and temperature not specified in the publication); 0.05 mM for (2S,3R,4R,5S)-2-(hydroxymethyl)-1-[5-(naphthalen-2-ylmethoxy)pentyl]piperidine-3,4,5-triol (isoform GBA1, pH and temperature not specified in the publication); 0.06 mM for (2S,3R,4R,5S)-1-[5-(cyclohexylmethoxy)pentyl]-2-(hydroxymethyl)piperidine-3,4,5-triol (isoform GBA1, pH and temperature not specified in the publication); 0.2 mM for (2R,3S,4R,5S)-1-[5-(biphenyl-4-ylmethoxy)pentyl]-2-(hydroxymethyl)piperidine-3,4,5-triol (isoform GBA1, pH and temperature not specified in the publication); 0.32 mM for (2R,3S,4R,5S)-1-butyl-2-(hydroxymethyl)piperidine-3,4,5-triol (isoform GBA1, pH and temperature not specified in the publication); 0.4 mM for (2R,3R,4R,5S)-1-[5-[(1S)-1-(biphenyl-4-yl)ethoxy]pentyl]-2-(hydroxymethyl)piperidine-3,4,5-triol (isoform GBA1, pH and temperature not specified in the publication); 0.5 mM for (2S,3R,4R,5S)-1-[5-(biphenyl-4-ylmethoxy)-2,2-difluoropentyl]-2-(hydroxymethyl)piperidine-3,4,5-triol (isoform GBA1, pH and temperature not specified in the publication); 0.6 mM for (2S,3R,4R,5S)-2-(hydroxymethyl)-1-[5-(phenanthren-9-ylmethoxy)pentyl]piperidine-3,4,5-triol (isoform GBA1, pH and temperature not specified in the publication)
Names used: acid glucosylceramidase; GBA1; GBA2; neutral glucosylceramidase

He, X.; Galpin, J.; Miao, Y.; Jiang, L.; Grabowski, G.; Kermode, A. Membrane anchors effectively traffic recombinant human glucocerebrosidase to the protein storage vacuole of Arabidopsis seeds but do not adequately control N-glycan maturation (2014), Plant Cell Rep., 33, 2023-2032.
Organisms: Homo sapiens
Natural substrates and products: glucocerebroside + H2O -> ceramide + D-glucose
Substrates and products: 4-methylumbelliferyl beta-D-glucopyranoside + H2O -> 4-methylumbelliferone + beta-D-glucopyranose
Subunits: x * 65000, SDS-PAGE
Molecular weight: 65000 Da (x * 65000, SDS-PAGE)
Cloning: expressed in Arabidopsis thaliana wild-type (Col-0) seeds
Purification: anti-FLAG M2 column chromatography
Names used: Gcase; glucocerebrosidase